Pathway figure: The role of guanylyl cyclases in the permeability response to inflammatory mediators in pial venular capillaries in the rat
Paper: The role of guanylyl cyclases in the permeability response to inflammatory mediators in pial venular capillaries in the rat. M H Sarker, et al. J Physiol. 2002 Apr 1;540(Pt 1):209-218. PMC2290229, F7
Candidate Homo sapiens genes, from OCR of the figure and alias matching: NOS3, GNA11, CNP, SGCB, GNA14, GNA15, GNAQ

Caption: The activated H2 receptor probably signals via Gαq to phospholipase C (PLC), and the formed IP3 releases Ca2+ from calcium stores. This Ca2+ is able to activate eNOS to produce nitric oxide, which in turn activates soluble guanylyl cyclase (sGC), and the cGMP so formed activates PKG. The depletion of the calcium stores opens a Ca2+ entrance pathway. The B2 receptor on these cells appears to lack a connection with Gαq, and probably signals via Gαi to a calcium-independent phospholipase A2 (PLA2), and possibly to particulate guanylyl cyclase (pGC). Alternatively CNP could be released from the endothelium and activate pGC via the natriuretic peptide receptor. The arachidonic acid forms free radicals from cyclooxygenase (COX) and lipoxygenase (LOX), and the consequent lipid peroxidation increases the plasma membrane permeability to Ca2+. This Ca2+ is, with activated PKG, required for increased permeability.
